Text mining of the figure suggests these Homo sapiens genes: CACNA1C, GNG4, GABBR2, PPP2R2C, SFN, COL2A1, PLCB1, KCNK9, MAPK12, SPP1, CCNB2, IBSP, PTK2, CDC25C, DUSP9, PLK1, THBS4, ITGA2, CDC20, ITGAV, PTTG1, SRC, KRT12, KRT20, NCOA3, SOX2, GPC3, WNT3A, CTNNB1, CTNNA2, TERT, BIRC5

Caption: Global upregulated subgraph for TCGA-LIHC reconstructs transcriptional activation of WNT signaling. The Color of nodes indicates the average fold change of tumor samples compared to controls as represented in the color bar. The color of rims around nodes indicates genes contained in the integrin pathway (blue), the WNT pathway (yellow) and diverse other pathways (no rim). The color of edges indicates following interactions: activation (red), inhibition (dark blue), compound (brown), binding/association (yellow), indirect effect (dashed grey), phosphorylation (pink), dephosphorylation (light green), expression (green) and ubiquitination (light purple). See also Additional file : Figs. S6–S10
Paper: De novo identification of maximally deregulated subnetworks based on multi-omics data with DeRegNet. Sebastian Winkler, et al. BMC Bioinformatics. 2022;23:139. PMC9020058, F7
Pathway figure: De novo identification of maximally deregulated subnetworks based on multi-omics data with DeRegNet
